3-Methylxanthine
KEGG compound C16357

[Properties]
- Formula: C6H6N4O2
- Exact mass: 166.0491
- Mol weight: 166.14

[Reactions]
- Theobromine + NADH + H+ + Oxygen <=> 3-Methylxanthine + NAD+ + Formaldehyde + H2O (R07963, EC 1.13.12.-)
- Theobromine + NADPH + H+ + Oxygen <=> 3-Methylxanthine + NADP+ + Formaldehyde + H2O (R07964, EC 1.13.12.-)
- 3-Methylxanthine + NADH + H+ + Oxygen <=> Xanthine + NAD+ + Formaldehyde + H2O (R07967, EC 1.14.13.179)
- 3-Methylxanthine + NADPH + H+ + Oxygen <=> Xanthine + NADP+ + Formaldehyde + H2O (R07968, EC 1.14.13.179)
- Theophylline + NADH + H+ + Oxygen <=> 3-Methylxanthine + NAD+ + Formaldehyde + H2O (R07973, EC 1.14.13.178)
- Theophylline + NADPH + H+ + Oxygen <=> 3-Methylxanthine + NADP+ + Formaldehyde + H2O (R07974, EC 1.14.13.178)

[Pathways]
- Caffeine metabolism (map00232)
- Metabolic pathways (map01100)
- Biosynthesis of secondary metabolites (map01110)
- Microbial metabolism in diverse environments (map01120)

[Classification]
- Phytochemical compounds > Alkaloids > Others > Purine alkaloids

[Cross-references]
- CAS: 1076-22-8
- PubChem: 47205665
- ChEBI: 62207 62208
- KNApSAcK: C00043196
- J-GLOBAL: J3.360J
